# cd58
Organism: Danio rerio

Receptors in cell-cell communication lists:
- cd2: listed by ConnectomeDB2025; PMID 29904386
- si:dkey-11f4.20: listed by ConnectomeDB2025; inferred from the human pair; PMID 1377404